AGK (Homo sapiens): relations recorded in Comparative Toxicogenomics Database
Pathway Commons computed the links between genes from records about chemicals. Many just mean that two genes share a chemical or a treatment in the cited papers.

AGK has its expression controlled by FGF2 [PMID 37664457].
AGK is affected by Arsenic [PMID 25304211]; CGP 52608 [PMID 28238834]; FR900359 [PMID 37730182]; Resveratrol [PMID 23557933]; all-trans-retinoic acid [PMID 33167477]; benzo[a]pyrene [PMID 27901495, 30157460]; benzo[e]pyrene [PMID 30157460]; bortezomib [PMID 20977926]; cobalt dichloride [PMID 19376846]; doxorubicin [PMID 29803840]; fulvestrant [PMID 31601247]; hydralazine [PMID 17183730]; ivermectin [PMID 32959892]; methapyrilene [PMID 30157460]; paracetamol [PMID 25704631]; perfluorooctanoic acid [PMID 26879310]; tert-butyl hydroperoxide [PMID 15336504]; testosterone [PMID 33359661]; valproic acid [PMID 17183730, 29154799, 29501571].
AGK is in a complex with RORA.